One subsystem of STM_v1_0, a genome-scale metabolic model of Salmonella enterica subsp. enterica serovar Typhimurium str. LT2: 2 reactions and 2 genes.

reaction | equation | compartment | EC | gene rule | PMID
Tyrosyl-tRNA synthetase | ATP + TRNA(Tyr) + L-Tyrosine -> AMP + Diphosphate + L-Tyrosyl-tRNA(Tyr) | cytosol | 6.1.1.1 | tyrS [STM1449] | -
Valyl-tRNA synthetase | ATP + TRNA(Val) + L-Valine -> AMP + Diphosphate + L-Valyl-tRNA(Val) | cytosol | 6.1.1.9 | valS [STM4475] | -

Subsystem: tRNA charging